Carbon assimilation C4 pathway
Organism: Zea mays. WikiPathways WP1493.
Classified as: carbon fixation pathway

C4 carbon fixation is the CO₂ fixation mechanism used by the maize plant which harbors a kranz anatomy in its leaves. In maize it is carried out in two types of cells namely the mesophyll cell where Carbonic anhydrase fixes diffused CO₂ to HCO₃⁻ and the enzyme PEP carboxylase converts HCO₃⁻ into oxaloacetic acid. Malate dehydrogenase catalyzes the conversion of oxaloacetic acid into malate in the mesophyll chloroplast. Malate is transported to the bundle sheath cell cytoplasm followed by the bundle sheath chloroplast where it is broken down into pyruvate and the CO₂. This CO₂ molecule is now fixed into 3-phosphoglycerate molecule by the active Rubisco enzyme. This process is different from the C3-carbon assimilation in rice which occurs only in the bundle sheath cells.

Interactions:
- CO₂ is linked to CO₂
- CO₂ -> HCO3 (with Carbonic anhydrase)
- Oxaloacetic acid + ATP -> Phosphoenolpyruvate + ADP + CO₂ (with phosphoenolpyruvate carboxykinase (ATP))
- Oxaloacetic acid is linked to Oxaloacetic acid
- Phosphoenolpyruvate + HCO3 -> Oxaloacetic acid (with Phosphoenol Pyruvate (PEP) Carboxylase)
- Oxaloacetic acid -> MEP1
- Oxaloacetic acid + L-Glutamate -> L-Aspartate + 2-Ketoglutaric acid (catalysed by Aspartate aminotransferase)
- MEP1 -> Oxaloacetic acid
- Oxaloacetic acid + NADPH -> Malate + NADP + H⁺ (catalysed by Malate dehydrogenase (NADP))
- Malate -> 2-oxoglutarate/malate translocator
- 2-oxoglutarate/malate translocator -> Malate
- Malate + H⁺ + NADP -> Pyruvate + NADPH + CO₂ (catalysed by NADP-malic enzyme)
- Pyruvate -> MEP3
- MEP3 -> Pyruvate
- Pyruvate + ATP + PO4 -> Phosphoenolpyruvate + AMP + PPi (catalysed by Active Pyruvate, phosphate dikinase)
- Phosphoenolpyruvate -> Phosphoenolpyruvate transporter
- Phosphoenolpyruvate transporter -> Phosphoenolpyruvate
- ADP <-> ATP/ADP translocator
- ATP <-> ATP/ADP translocator
- Group object (D-ribulose-1,5-bisphosphate:Ribulose-bisphosphate carboxylase complex) + ATP -> Ribulose-bisphosphate carboxylase + D-ribulose-1,5-bisphosphate + ADP (catalysed by Rubisco activase; Rubisco activase catalyzes the ATP dependent release of D-ribulose 1,5-bisphosphate present in the active site of Rubisco. IN th eprocess it exposes the important Lysince residue for the next stem in carbomylation of Rubisco.)
- Ribulose-bisphosphate carboxylase + CO₂ + Mg²⁺ -> Group object (CO₂:Ribulose-bisphosphate carboxylase:Mg²⁺ complex) (This non enzymatic step of the pathway involves carbomylation of the important lysinne residue by the CO₂, followed by Mg²⁺ ion binding. The resulting formation of complex Rubisco-CO₂-Mg contributes to the active form of Rubisco, to carry out its carboxylase activity.)
- L-Aspartate + 2-Ketoglutaric acid -> Oxaloacetic acid + L-Glutamate (catalysed by Aspartate aminotransferase)
- L-Aspartate is linked to L-Aspartate
- Mg²⁺ is linked to CO₂
- CO₂ is linked to Ribulose-bisphosphate carboxylase
- PO4 -> Pi-triose phosphate antiporter
- Pi-triose phosphate antiporter -> PO4
- Pi-triose phosphate antiporter -> 3-phosphoglycerate
- 3-phosphoglycerate + ATP -> 1,3-diphosphateglycerate + ADP (catalysed by Phosphoglycerate kinase)
- 1,3-diphosphateglycerate + NADPH -> D-glyceraldehyde-3-phosphate + NADP + H⁺ (catalysed by NAD(P)-dependent Glyceraldehyde-3-phosphate dehydrogenase)
- D-glyceraldehyde-3-phosphate -> dihydroxy-acetone-phosphate (catalysed by Triosephosphate isomerase)
- dihydroxy-acetone-phosphate -> Pi-triose phosphate antiporter
- Pi-triose phosphate antiporter -> dihydroxy-acetone-phosphate
- dihydroxy-acetone-phosphate <-> D-fructose-1,6-phosphate (also taking part, side not shown in the drawing: D-glyceraldehyde-3-phosphate; catalysed by fructose-bisphosphate aldolase)
- dihydroxy-acetone-phosphate <-> D-sedophetulose-1,7-bisphosphate (also taking part, side not shown in the drawing: D-erythrose-4-phosphate; catalysed by Aldolase)
- D-fructose-1,6-phosphate -> D-fructose-6-phosphate + PO4 (catalysed by fructose 1,6-bisphosphatase)
- D-fructose-6-phosphate <-> D-xylulose-5-phosphate (also taking part, side not shown in the drawing: D-erythrose-4-phosphate, D-glyceraldehyde-3-phosphate; catalysed by Transketolase)
- D-xylulose-5-phosphate <-> D-ribulose-5-phosphate (catalysed by Ribulose phosphate 3-epimerase)
- D-ribulose-5-phosphate + ATP -> D-ribulose-1,5-bisphosphate + ADP (catalysed by Phosphoribulokinase)
- D-ribulose-1,5-bisphosphate is linked to D-ribulose-1,5-bisphosphate
- D-ribulose-1,5-bisphosphate + CO₂ + H₂O -> 3-phosphoglycerate + H⁺ (catalysed by Group object (CO₂:Ribulose-bisphosphate carboxylase:Mg²⁺ complex))
- 3-phosphoglycerate -> Pi-triose phosphate antiporter
- 1,3-diphosphateglycerate + NADPH -> D-glyceraldehyde-3-phosphate + H⁺ + NADP (catalysed by NAD(P)-dependent Glyceraldehyde-3-phosphate dehydrogenase)
- D-sedophetulose-1,7-bisphosphate + H₂O -> D-sedoheptulose-7-phosphate + PO4 (catalysed by Sedoheptulose 1,7-bisphosphatase)
- D-sedoheptulose-7-phosphate + D-glyceraldehyde-3-phosphate -> D-ribose-5-phosphate + D-xylulose-5-phosphate (catalysed by Transketolase)
- D-ribose-5-phosphate -> D-ribulose-5-phosphate (catalysed by Ribose-5-phosphate isomerase)
- Inactive Pyruvate, phosphate dikinase is linked to PO4
- Inactive Pyruvate, phosphate dikinase + PO4 -> Active Pyruvate, phosphate dikinase + PPi (catalysed by PPDK-regulatory protein; In the light, stromal ADP levels decrease due to photophosphorylation, this favors PPDK-regulatory protein-catalyzed dephosphorylation (of PPDK) reaction resulting in activation of PPDK.)
- Active Pyruvate, phosphate dikinase + ADP -> Inactive Pyruvate, phosphate dikinase + AMP (catalysed by PPDK-regulatory protein; In the dark, stromal ADP levels increaseand this favors PPDK-regulatory protein-catalyzed phosphorylation (of PPDK) reaction resulting in inactive form of PPDK.; PMID 9287137, 10683263)
- Active Pyruvate, phosphate dikinase is linked to PO4

Also drawn, without a connecting line: (GRMZM2G127591 (LOC100280075), GPT); GRMZM2G146677 (LOC100274119)

Genes and proteins (52): LOC100272439, LOC100275493, LOC100382491, GRMZM2G348512, GRMZM2G109708, LOC100272602, LOC100283648, LOC100280075, LOC100276525, LOC542374, GRMZM2G469150, LOC100193000, GRMZM2G007263, GRMZM2G092678, GRMZM2G083016, GRMZM2G011507, LOC103635678, GRMZM2G013900, LOC541622, LOC100274119, GRMZM2G071423, LOC100275802, LOC103644346, LOC100382265, LOC541712, LOC103645817, LOC100279574, LOC542212, rbcL, LOC542233, LOC542331, LOC100274318, GRMZM2G134544, LOC100500990, LOC100272481, LOC100194114, LOC542368, LOC103641723, LOC100272845, LOC100273196, LOC103649694, LOC100285676, GRMZM2G166424, LOC100274365, LOC100282201, LOC100279820, LOC100282845, LOC100279513, LOC100216767, LOC100281068, AC147602.5_FG003, LOC542372

Metabolites: PO4, ATP, dihydroxy-acetone-phosphate, NADPH, D-xylulose-5-phosphate, 3-phosphoglycerate, D-glyceraldehyde-3-phosphate, ADP, D-ribulose-1,5-bisphosphate, HCO3, Oxaloacetic acid, CO₂, Malate, H⁺, D-sedophetulose-1,7-bisphosphate, Pyruvate, H₂O, NADP, D-fructose-6-phosphate, 1,3-diphosphateglycerate, L-Glutamate, 2-Ketoglutaric acid, L-Aspartate, Mg²⁺, AMP, Phosphoenolpyruvate, D-ribose-5-phosphate, D-sedoheptulose-7-phosphate, D-erythrose-4-phosphate, PPi, D-fructose-1,6-phosphate, D-ribulose-5-phosphate

Diagram labels: Mesophyll cell; Bundle sheath cell; Bundle sheath cell chloroplast; Mesophyll cell chloroplast; Bundle sheath cell mitochondrion; Calvin cycle; Bundle sheath cell cytoplasm; Mesophyll cell cytoplasm; Bundle sheath cell plasmamembrane; Mesophyll cell plasmamembrane; METABOLITE; ENZYME REACTION (INPUT/OUTPUT); ENZYME; LEGEND; TRANSPORT REACTION (INPUT/OUTPUT); TRANSPORTER; Plasmadesmata
Notes on components:
- Active Pyruvate, phosphate dikinase: Active PPDK found in light conditions has a phosphorylated Histitine and a hydroxy Threonine residue.
- Inactive Pyruvate, phosphate dikinase: Inactive PPDK found in dark conditions has a phosphorylated Histitine and a phosphorylated threonine residue.
- 2-Ketoglutaric acid: 2-oxoglutaric acid
- Phosphoribulokinase: Also called as ribulose 5-phosphate kinase
- Pi-triose phosphate antiporter: phosphate/triose-phosphate translocator
- 2-oxoglutarate/malate translocator: 2-Oxoglutarate/malate translocator; DIT2
- 2-oxoglutarate/malate translocator: 2-Oxoglutarate/malate translocator; DIT1
- ATP/ADP translocator: glucose-6-phosphate transporter
- GPT: glucose-6-phosphate transporter
References:
- Li P et al. (2010) The developmental dynamics of the maize leaf transcriptome. Nat Genet. PMID 21037569
- Friso G et al. (2010) Reconstruction of metabolic pathways, protein expression, and homeostasis machineries across maize bundle sheath and mesophyll chloroplasts: large-scale quantitative proteomics using the first maize genome assembly. Plant Physiol. PMID 20089766
- Majeran W et al. (2008) Consequences of C4 differentiation for chloroplast membrane proteomes in maize mesophyll and bundle sheath cells. Mol Cell Proteomics. PMID 18453340
- Chris J. Chastain et al. (2003) Regulation of pyruvate, orthophosphate dikinase by ADP-/Pi-dependent reversible phosphorylation in C3 and C4 plants Plant Physiology and Biochemistry; Volume 41, Issues 6-7, June 2003, Pages 523-532. DOI 10.1016/S0981-9428(03)00065-2
- Ayala-Ochoa A et al. (2004) In maize, two distinct ribulose 1,5-bisphosphate carboxylase/oxygenase activase transcripts have different day/night patterns of expression. Biochimie. PMID 15308333
- Tausta SL et al. (2002) Maize C4 and non-C4 NADP-dependent malic enzymes are encoded by distinct genes derived from a plastid-localized ancestor. Plant Mol Biol. PMID 12374297
- Sánchez de Jiménez E et al. (1995) Rubisco activase, a possible new member of the molecular chaperone family. Biochemistry. PMID 7893695
- Majeran W et al. (2005) Functional differentiation of bundle sheath and mesophyll maize chloroplasts determined by comparative proteomics. Plant Cell. PMID 16243905
- Majeran W et al. (2010) Structural and metabolic transitions of C4 leaf development and differentiation defined by microscopy and quantitative proteomics in maize. Plant Cell. PMID 21081695
- Chastain CJ et al. (2000) Further analysis of maize C(4) pyruvate,orthophosphate dikinase phosphorylation by its bifunctional regulatory protein using selective substitutions of the regulatory Thr-456 and catalytic His-458 residues. Arch Biochem Biophys. PMID 10683263
- Chastain CJ et al. (1997) Site-directed mutagenesis of maize recombinant C4-pyruvate,orthophosphate dikinase at the phosphorylatable target threonine residue. FEBS Lett. PMID 9287137
- . PMID 16665546
- Vargas-Suárez M et al. (2004) Rubisco activase chaperone activity is regulated by a post-translational mechanism in maize leaves. J Exp Bot. PMID 15448177
- Slack CR et al. (1967) Comparative studies on the activity of carboxylases and other enzymes in relation to the new pathway of photosynthetic carbon dioxide fixation in tropical grasses. Biochem J. PMID 4292834
- Majeran W et al. (2009) Cell-type-specific differentiation of chloroplasts in C4 plants. Trends Plant Sci. PMID 19162526
- Slack CR et al. (1969) Distribution of enzymes in mesophyll and parenchyma-sheath chloroplasts of maize leaves in relation to the C4-dicarboxylic acid pathway of photosynthesis. Biochem J. PMID 4309527